Organism: Homo sapiens

Receptors in cell-cell communication lists:
- CNR1 (Cannabinoid receptor 1): listed by MetaLinksDB; metabolite pred_bind; score 472; metabolite binding

Ligand: Arachidonoyl Serinol